MAP2K5 (Homo sapiens): relations recorded in INOH
The pairs below are inferred automatically from reactions and complexes. Any citations are for those, not for the pair itself. Where INOH names a whole class, such as kinases, every member is listed, tested or not.

MAP2K5 changes the state of AKT1 [PMID 13678960, 15996891, 16303314]; AKT2 [PMID 13678960, 15996891, 16303314]; AKT3 [PMID 13678960, 15996891, 16303314].
MAP2K5 controls phosphorylation of AKT1 [PMID 15996891, 16303314]; AKT2 [PMID 15996891, 16303314]; AKT3 [PMID 15996891, 16303314].
MAP2K5 has its phosphorylation controlled by MAP3K1 [PMID 14665666]; MAP3K7 [PMID 12217523, 12620219, 14665666].